Reaction: CMP + H(+) + Cardiolipin = Phosphatidylglycerol + CDP-diacylglycerol
Mass and charge balanced.
Compounds:
- CMP (MNXM1103302; chebi:60377), C9H12N3O8P, charge -2, SMILES NC1=NC(=O)N([C@@H]2O[C@H](COP(=O)([O-])[O-])[C@@H](O)[C@H]2O)C=C1
- H(+) (MNXM1; mnx:PROTON), H, charge 1, SMILES [H+]
- Cardiolipin (MNXM731150; seedM:cpd12801), C13H16O17P2*4, charge -2, SMILES [*]C(=O)OC[C@H](COP(=O)([O-])OCC(O)COP(=O)([O-])OC[C@@H](COC([*])=O)OC([*])=O)OC([*])=O
- Phosphatidylglycerol (MNXM725992; seedM:cpd11652), C8H12O10P*2, charge -1, SMILES [*]C(=O)OC[C@H](COP(=O)([O-])OC[C@@H](O)CO)OC([*])=O
- CDP-diacylglycerol (MNXM732256; seedM:cpd11427), C14H17N3O15P2*2, charge -2, SMILES [*]C(=O)OC[C@H](COP(=O)([O-])OP(=O)([O-])OC[C@H]1O[C@@H](N2C=CC(N)=NC2=O)[C@H](O)[C@@H]1O)OC([*])=O

The same reaction in each source database:
- ModelSEED: CDP-diacylglycerol + Phosphatidylglycerol = CMP + H+ + Cardiolipin

Names: CDP-diacylglycerol:phosphatidylglycerol 3-phosphatidyltransferase; R02030
EC numbers: 2.7.8.-
Source identifiers: ModelSEED rxn06081
MetaNetX MNXR151666
